MNXR203974: reaction in the MetaNetX namespace

Reaction: CO2 (MNXM13) + 3-Oxodecanoyl-[acyl-carrier protein] (MNXM1563605) + acyl carrier protein (MNXM1563620) = Malonyl-[acyl-carrier protein] (MNXM1564024) + Octanoyl-ACP (n-C8:0ACP) (MNXM1564045)
Not balanced or not checked.
Compounds:
- CO2 (MNXM13; chebi:16526), CO2, charge 0, SMILES O=C=O
- 3-Oxodecanoyl-[acyl-carrier protein] (MNXM1563605; vmhM:3odecACP), C21H37N2O9PS*, charge -1, SMILES [*]OP(=O)([O-])OCC(C)(C)C(O)C(=O)NCCC(=O)NCCSC(=O)CC(=O)CCCCCCC
- acyl carrier protein (MNXM1563620; vmhM:ACP), H4S*, charge 0, SMILES [H]S[*]([H])([H])[H]
- Malonyl-[acyl-carrier protein] (MNXM1564024; vmhM:malACP), C3H3O3S*, charge 0, SMILES [*]SC(=O)CC(=O)O
- Octanoyl-ACP (n-C8:0ACP) (MNXM1564045; vmhM:ocACP), C19H35N2O8PS*, charge -1, SMILES [*]OP(=O)([O-])OCC(C)(C)C(O)C(=O)NCCC(=O)NCCSC(=O)CCCCCCC

The same reaction in each source database:
- VMH 3OAS100: h + Malonyl-[acyl-carrier protein] + Octanoyl-ACP (n-C8:0ACP) => Carbon dioxide + acyl carrier protein + 3-Oxodecanoyl-[acyl-carrier protein]
